3-oxo-2-propylpentanoyl-CoA (cpd48158) in ModelSEED biochemistry

formula C29H44N7O18P3S, charge -4, mass 903.684; SMILES CCCC(C(=O)CC)C(=O)SCCNC(=O)CCNC(=O)[C@H](O)C(C)(C)COP(=O)([O-])OP(=O)([O-])OC[C@H]1O[C@@H](n2cnc3c(N)ncnc32)[C@H](O)[C@@H]1OP(=O)([O-])[O-]; InChIKey VCAXZLZSBCJOHE-KYUGGUJGSA-J

Synonyms: 3-oxovalproyl-CoA

MetaCyc CPD-23633

Formed in:
- Propionyl-CoA + Pentanoyl-CoA <=> CoA + 3-oxo-2-propylpentanoyl-CoA (rxn57379)
- NAD + (3S)-3-hydroxy-2-propylpentanoyl-CoA <=> NADH + H+ + 3-oxo-2-propylpentanoyl-CoA (rxn60294)